Organism: Novosphingobium aromaticivorans (strain ATCC 700278 / DSM 12444 / CCUG 56034 / CIP 105152 / NBRC 16084 / F199)

Member: Thymidylate synthase, gene thyA (Saro_1977), UniProt Q2G6V6, EC 2.1.1.45
  dUMP + (6R)-5,10-methylene-5,6,7,8-tetrahydrofolate = 7,8-dihydrofolate + dTMP [RHEA:12104]
  Location: Cytoplasm
  Evidence for the pathway: by sequence model

Pathway: dTTP biosynthesis (pyrimidine metabolism) in Novosphingobium aromaticivorans (strain ATCC 700278 / DSM 12444 / CCUG 56034 / CIP 105152 / NBRC 16084 / F199).
